# Trazodone hydrochloride (JAN/USP)
KEGG drug D00820
Also called: Desyrel (TN)

Properties:
* Formula: C19H22ClN5O. HCl
* Exact mass: 407.1280
* Mol weight: 408.32

Efficacy:
* Antidepressant, Serotonin antagonist and reuptake inhibitor (SARI)

Diseases:
* Major depressive disorder

Targets:
* SLC6A4 (HTT)
* HTR2

Pathways of the targets:
* Neuroactive ligand-receptor interaction (hsa04080)
* Serotonergic synapse (hsa04726)

Metabolism:
* Enzyme: CYP3A4, CYP2D6

Class:
* Neuropsychiatric agent
* DG03056  Serotonin antagonist and reuptake inhibitor (SARI)
* Metabolizing enzyme substrate
* DG01644  CYP2D6 substrate
* DG01633  CYP3A/CYP3A4 substrate
* DG02913  CYP3A4 substrate

Products:
* TRAZODONE HCL (Advanced Rx Pharmacy of Tennessee), TRAZODONE HCL (Direct_Rx), TRAZODONE HYDROCHLORIDE (A-S Medication Solutions), TRAZODONE HYDROCHLORIDE (A-S Medication Solutions), TRAZODONE HYDROCHLORIDE (A-S Medication Solutions), TRAZODONE HYDROCHLORIDE (A-S Medication Solutions), TRAZODONE HYDROCHLORIDE (A-S Medication Solutions), TRAZODONE HYDROCHLORIDE (A-S Medication Solutions), TRAZODONE HYDROCHLORIDE (A-S Medication Solutions), TRAZODONE HYDROCHLORIDE (A-S Medication Solutions), TRAZODONE HYDROCHLORIDE (Accord Healthcare), TRAZODONE HYDROCHLORIDE (Advanced Rx Pharmacy of Tennessee), TRAZODONE HYDROCHLORIDE (Advanced Rx Pharmacy of Tennessee), TRAZODONE HYDROCHLORIDE (Advanced Rx Pharmacy of Tennessee), TRAZODONE HYDROCHLORIDE (Advanced Rx of Tennessee), TRAZODONE HYDROCHLORIDE (Advanced Rx of Tennessee), TRAZODONE HYDROCHLORIDE (American Health Packaging), TRAZODONE HYDROCHLORIDE (Aphena Pharma Solutions - Tennessee), TRAZODONE HYDROCHLORIDE (Aphena Pharma Solutions - Tennessee), TRAZODONE HYDROCHLORIDE (Aphena Pharma Solutions - Tennessee), TRAZODONE HYDROCHLORIDE (Aphena Pharma Solutions - Tennessee), TRAZODONE HYDROCHLORIDE (Aphena Pharma Solutions - Tennessee), TRAZODONE HYDROCHLORIDE (Apotex Corp), TRAZODONE HYDROCHLORIDE (Asclemed USA), TRAZODONE HYDROCHLORIDE (Aurolife Pharma LLC), TRAZODONE HYDROCHLORIDE (AvKARE), TRAZODONE HYDROCHLORIDE (AvKARE), TRAZODONE HYDROCHLORIDE (AvPAK), TRAZODONE HYDROCHLORIDE (Bryant Ranch Prepack), TRAZODONE HYDROCHLORIDE (Bryant Ranch Prepack), TRAZODONE HYDROCHLORIDE (Bryant Ranch Prepack), TRAZODONE HYDROCHLORIDE (Bryant Ranch Prepack), TRAZODONE HYDROCHLORIDE (Bryant Ranch Prepack), TRAZODONE HYDROCHLORIDE (Bryant Ranch Prepack), TRAZODONE HYDROCHLORIDE (Bryant Ranch Prepack), TRAZODONE HYDROCHLORIDE (Bryant Ranch Prepack), TRAZODONE HYDROCHLORIDE (Bryant Ranch Prepack), TRAZODONE HYDROCHLORIDE (Bryant Ranch Prepack), TRAZODONE HYDROCHLORIDE (Bryant Ranch Prepack), TRAZODONE HYDROCHLORIDE (Bryant Ranch Prepack), TRAZODONE HYDROCHLORIDE (Bryant Ranch Prepack), TRAZODONE HYDROCHLORIDE (Bryant Ranch Prepack), TRAZODONE HYDROCHLORIDE (Bryant Ranch Prepack), TRAZODONE HYDROCHLORIDE (Bryant Ranch Prepack), TRAZODONE HYDROCHLORIDE (Bryant Ranch Prepack), TRAZODONE HYDROCHLORIDE (Cardinal Health 107), TRAZODONE HYDROCHLORIDE (Coupler LLC), TRAZODONE HYDROCHLORIDE (Coupler LLC), TRAZODONE HYDROCHLORIDE (Coupler LLC), TRAZODONE HYDROCHLORIDE (Granules Pharmaceuticals), TRAZODONE HYDROCHLORIDE (Major Pharmaceuticals), TRAZODONE HYDROCHLORIDE (Medsource Pharmaceuticals), TRAZODONE HYDROCHLORIDE (Medsource Pharmaceuticals), TRAZODONE HYDROCHLORIDE (NCS HealthCare of KY), TRAZODONE HYDROCHLORIDE (NCS HealthCare of KY), TRAZODONE HYDROCHLORIDE (Northwind Health Company), TRAZODONE HYDROCHLORIDE (Northwind Health Company), TRAZODONE HYDROCHLORIDE (NuCare Pharmaceuticals), TRAZODONE HYDROCHLORIDE (NuCare Pharmaceuticals), TRAZODONE HYDROCHLORIDE (NuCare Pharmaceuticals), TRAZODONE HYDROCHLORIDE (NuCare Pharmaceuticals), TRAZODONE HYDROCHLORIDE (NuCare Pharmceuticals), TRAZODONE HYDROCHLORIDE (Oxford Pharmaceuticals), TRAZODONE HYDROCHLORIDE (PD-Rx Pharmaceuticals), TRAZODONE HYDROCHLORIDE (PD-Rx Pharmaceuticals), TRAZODONE HYDROCHLORIDE (PD-Rx Pharmaceuticals), TRAZODONE HYDROCHLORIDE (PD-Rx Pharmaceuticals), TRAZODONE HYDROCHLORIDE (Preferred Pharmaceuticals), TRAZODONE HYDROCHLORIDE (Preferred Pharmaceuticals), TRAZODONE HYDROCHLORIDE (Preferred Pharmaceuticals), TRAZODONE HYDROCHLORIDE (Proficient Rx LP), TRAZODONE HYDROCHLORIDE (Proficient Rx LP), TRAZODONE HYDROCHLORIDE (Proficient Rx LP), TRAZODONE HYDROCHLORIDE (Proficient Rx LP), TRAZODONE HYDROCHLORIDE (Proficient Rx LP), TRAZODONE HYDROCHLORIDE (Proficient Rx LP), TRAZODONE HYDROCHLORIDE (REMEDYREPACK), TRAZODONE HYDROCHLORIDE (REMEDYREPACK), TRAZODONE HYDROCHLORIDE (REMEDYREPACK), TRAZODONE HYDROCHLORIDE (REMEDYREPACK), TRAZODONE HYDROCHLORIDE (REMEDYREPACK), TRAZODONE HYDROCHLORIDE (REMEDYREPACK), TRAZODONE HYDROCHLORIDE (REMEDYREPACK), TRAZODONE HYDROCHLORIDE (REMEDYREPACK), TRAZODONE HYDROCHLORIDE (REMEDYREPACK), TRAZODONE HYDROCHLORIDE (REMEDYREPACK), TRAZODONE HYDROCHLORIDE (REMEDYREPACK), TRAZODONE HYDROCHLORIDE (Rising Pharma Holdings), TRAZODONE HYDROCHLORIDE (St. Mary's Medical Park Pharmacy), TRAZODONE HYDROCHLORIDE (Sun Pharmaceutical Industries), TRAZODONE HYDROCHLORIDE (Teva Pharmaceuticals USA), TRAZODONE HYDROCHLORIDE (Teva Pharmaceuticals USA), TRAZODONE HYDROCHLORIDE (Torrent Pharmaceuticals Limited), TRAZODONE HYDROCHLORIDE (Zydus Lifesciences Limited), TRAZODONE HYDROCHLORIDE (Zydus Pharmaceuticals USA)

Classification:
* Anatomical Therapeutic Chemical (ATC) classification > N NERVOUS SYSTEM > N06 PSYCHOANALEPTICS > N06A ANTIDEPRESSANTS > N06AX Other antidepressants > N06AX05 Trazodone
* USP drug classification > Antidepressants > SSRIs/SNRIs (Selective Serotonin Reuptake Inhibitors/Serotonin and Norepinephrine Reuptake Inhibitors) > Trazodone
* Therapeutic category of drugs in Japan > 1  Agents affecting nervous system and sensory organs > 11  Agents affecting central nervous system > 117  Psychotropics > 1179  Others
* Drug groups > Neuropsychiatric agent > DG03056  Serotonin antagonist and reuptake inhibitor (SARI) > DG00952  Trazodone
* Drug groups > Metabolizing enzyme substrate > DG01644  CYP2D6 substrate > DG00952  Trazodone
* Drug groups > Metabolizing enzyme substrate > DG01633  CYP3A/CYP3A4 substrate > DG02913  CYP3A4 substrate > DG00952  Trazodone
* Target-based classification of drugs > G Protein-coupled receptors > Rhodopsin family > Serotonin > HTR2
* Target-based classification of drugs > Transporters > Solute carrier family > SLC6 > SLC6A4 (HTT)
* Drug metabolizing enzymes and transporters [br08309.html] > Drug metabolizing enzymes

Comment:
* triazolopyridine derivative
* Therapeutic category: 1179
* ATC code: N06AX05
* Chemical structure group: DG00952
* Product (DG00952): D00820<JP/US>

Cross-references:
* CAS: 25332-39-2
* PubChem: 7847885
* ChEBI: 9655
* LigandBox: D00820
* NIKKAJI: J262.568G
